Organism: Sus scrofa
Source: PhosphoSitePlus regulatory sites

Modified sites with a known effect (2):
- S283 phosphorylation: GWSVHAPsSRRTTLC | domain Pkinase | process: cell cycle regulation | PMID 18614302
- S284 phosphorylation: WSVHAPSsRRTTLCG | domain Pkinase | process: cell cycle regulation | PMID 18614302

Protein: AURKA (aurora kinase A)
Protein type: EC 2.7.11.1; KINASE; Kinase, protein; Oncoprotein; Protein kinase, Other; Protein kinase, Ser/Thr (non-receptor)
UniProt: A5GFW1
